Pathway figure: Plant tetrapyrrole biosynthesis pathway
Paper: Melatonin Improves the Photosynthetic Apparatus in Pea Leaves Stressed by Paraquat via Chlorophyll Breakdown Regulation and Its Accelerated de novo Synthesis. Katarzyna Szafrańska, et al. Front Plant Sci. 2017;8:878. PMC5447082, Figure 2
Automatic matches of the figure's words to Homo sapiens gene names (unchecked): MME

Caption: Plant tetrapyrrole biosynthesis pathway. 5-aminolevulinic acid (ALA, the universal precursor of all tetrapyrroles) is synthesized from glutamate. ALA is then converted into protoporphyrin IX before the pathway branches into haem and chlorophyll biosynthesis. The ratio of chlorophyll a and b is balanced in the chlorophyll cycle. Biosynthetic enzymes: 1-GluRS, glutamyl-tRNA synthetase; 2-GluTR, glutamyl-tRNA reductase; 3-GSAT, glutamate-1-semialdehyde aminotransferase; 4-ALAD, ALA dehydratase; 5-HB synthase, hydroxymethylbilane synthase; 6-Uro III synthase, uroporphyrinogen III synthase; 7-Uro III decarboxylase, uroporphyrinogen III decarboxylase; 8-Copro III oxidase, coproporphyrinogen III oxidase; 9-PPOX, protoporphyrinogen IX oxidase; 10-FeCh, Fe chelatase; 11-Mg dechelatase; 12-MTF, Mg protoporphyrin IX methyltransferase; 13-cyclase; 14-DVR, divinyl protochlorophyllide reductase; 15-POR, light-dependent NADPH-protochlorophyllide oxidoreductase; 16-Chl synthase, chlorophyll synthase; 17-CAO, chlorophyll a oxygenase; 18-CBR, chlorophyll b reductase; 19-HCAR, 7-hydroxymethyl chlorophyll a reductase; MME, monomethylester (Czarnecki and Grimm, , modified).
